Organism: Homo sapiens
Category: Metabolite Pathway / Drug Action

Compounds and other labels in the diagram
Testolactone

Pathway: Testolactone Drug Metabolism Action Pathway (SMP0143328, PW144996)